Immune Components on Stem Cell and Dormancy in Cancer
Modulation of Immune Components on Stem Cell and Dormancy in Cancer. Xiaofan Jiang, et al. Cells. 2021 Nov;10(11):2826. PMC8616319, F3

Crosstalk between dormant cancer cells and immune components. The mechanism and effect of tumor-associated macrophage, tumor-associated neutrophil, NK cells, and T cells on dormancy varies. (1) Crosstalk with Macrophage: CCL2 and CCL5 in TME recruit macrophages and polarize them into tumor-permissive M2 TAM, leading to dormancy awakening via upon TNF-α/NF-κB axis. (2) Crosstalk with TAN: TANs have been revealed to release neutrophil extracellular trap to activate dormant cancer cells into proliferation state either through integrin α3β1 receptor or CCDC25. (3) Crosstalk with NK cell: NK cell-secreted perforin and IFN-γ restrain cancer cells in dormant state; DKK1-expressing dormant cancer cells adopt similar strategies as CSCs to attenuate NKG2D expression to escape killing. (4) Crosstalk with T cell: T-cell-mediated dormancy induction is predominantly achieved via IFN-γ secretion and the downstream IDO-Kyn-AhR-p27 axis. Abbreviations: CCDC25, coiled-coil domain containing 25; DKK1, dickkopf WNT signaling pathway inhibitor 1; ERK, extracellular signal-regulated kinase; FAK, focal adhesion kinase; MLCK, myosin light-chain kinase; YAP, Yes1-associated transcriptional regulator; ILK, integrin linked kinase; IDO, indoleamine 2,3-dioxygenase; Kyn, kynurenines; AhR, aryl hydrocarbon receptors; NE, neutrophil elastin; MMP9, matrix metalloproteinase-9.

Possible Homo sapiens genes, matched automatically to the figure's text: CCL2, CCL5, DKK1, CCDC25, MMP9
Possible Mus musculus genes, matched automatically to the figure's text: Ccl2, Ccl5, Dkk1, Ccdc25, Mmp9
